Relations of Homo sapiens HOXA7 in Comparative Toxicogenomics Database, through Pathway Commons
This database curates links between chemicals and genes. Its gene-to-gene pairs are inferred by rule, often only because both genes are linked to the same chemical, so the cited papers may not show a direct effect.

HOXA7 has its expression controlled by INS [PMID 28628672].
HOXA7 is affected by 2-palmitoylglycerol [PMID 37199045]; 3-isobutyl-1-methyl-7H-xanthine [PMID 28628672]; 8'-apo-beta,psi-caroten-8'-al [PMID 17034753]; N(alpha)-methyl-L-tryptophan [PMID 31054353]; PP2 [PMID 19438726]; S-(1,2-dichlorovinyl)-L-cysteine [PMID 35811015]; Vitamin E [PMID 19244175]; all-trans-retinoic acid [PMID 17185360]; benzo[a]pyrene [PMID 27901495]; beta-carotene [PMID 17034753]; bisphenol F [PMID 28628672]; cadmium atom [PMID 24284285, 24376830, 35301059]; cadmium dichloride [PMID 26472689]; deoxynivalenol [PMID 19438726]; dexamethasone [PMID 28628672]; hydrogen peroxide [PMID 20044591]; indometacin [PMID 28628672]; iron dichloride [PMID 35984750]; lipopolysaccharide [PMID 35811015]; nickel atom [PMID 24768652, 25583101]; phenobarbital [PMID 19084549]; testosterone enanthate [PMID 17440010]; valproic acid [PMID 23179753].